Type: protein
Organism: Homo sapiens

Targets:
1. [this protein] up-regulates Glycolysis (phenotype) (indirect). PMID 9192621
2. [this protein] up-regulates the quantity of (S)-lactate (small molecule) by chemical modification. PMID 24929216
3. [this protein] down-regulates the quantity of pyruvate (small molecule) by chemical modification. PMID 24929216

Regulator: LDHA
Identifier: P00338
Protein name: L-lactate dehydrogenase A chain